Caption: Known biosynthetic pathways to cysteine. (A) Pathway in enteric bacteria. The question marks indicate a step that is incompletely characterized but in which cysteine may be formed by hydrolysis or by reduction with glutathione, also generating sulfate or sulfite, respectively (). CoA, coenzyme A. (B) The transsulfuration pathway in animals. The first three reactions involve methyl group transfer via S-adenosylmethionine.
Paper: Cysteine Biosynthesis Pathway in the Archaeon Methanosarcina barkeri Encoded by Acquired Bacterial Genes?. Makoto Kitabatake, et al. J Bacteriol. 2000 Jan;182(1):143-145. PMC94250, FIG. 1
Pathway figure: Known biosynthetic pathways to cysteine
